enviPath rule bt0030-4292: Nitrile > Carboxylate

SMIRKS Representation
[#6:5][C:2]#N>>[#6:5]-[#6:2](-[#8-])=O
Reactant SMARTS
[#6:5][C:2]#N
Reactant Filter SMARTS
Product SMARTS
[#6:5]-[#6:2](-[#8-])=O
Product Filter SMARTS
Included in Composite Rules
bt0030
Scenarios
Reactions
Eawag BBD reaction r0377 Eawag BBD reaction r0548 Eawag BBD reaction r0622 Eawag BBD reaction r0701
Pathways
Acrylonitrile Benzonitrile Bromoxynil (an/aerobic) Z-Phenylacetaldoxime
